# Phellodendron bark (JP19)
KEGG drug D06689
Also called: Powdered phellodendron bark (JP19)

Properties:
Source: Phellodendron amurense, Phellodendron chinense
Component: Berberine, Palmatine, Magnoflorine, Phellodendrine, Jateorrhizine, Obakunone, Limonin, 2(3H)-Furanone, 2(5H)-Furanone, beta-Sitosterol, Campesterol, Guanidine, Candicine, Menisperine, 7-Dehydrostigmasterol

Efficacy:
Anti-inflammatory, Stomachic

Classification:
Therapeutic category of drugs in Japan > 5  Crude drugs and Chinese medicine formulations > 51  Crude drugs > 510  Crude drugs > 5100  Crude drugs
Classification of Japanese OTC drugs > Agents for nervous and sensory systems > 02 Cold remedy (external use)
Classification of Japanese OTC drugs > Agents for digestive organs > 11 Stomachics
Classification of Japanese OTC drugs > Agents for digestive organs > 14 Two or more combinations from antacids, stomachics, digestives, and intestinal regulators
Classification of Japanese OTC drugs > Agents for integumentary system > 57 Analgesic, antipruritic, astringent, and anti-inflammatory remedies (incl. gel patches)
Risk category of Japanese OTC drugs > Second-class OTC drugs > Crude drugs > Phellodendron bark
Risk category of Japanese OTC drugs > Third-class OTC drugs > Crude drugs > Phellodendron bark
Traditional Chinese Medicine in Japan > Crude drugs > Drugs for clearing heat > Drugs for clearing heat
Traditional Chinese Medicine in Japan > Crude drugs > Stomachic and antidiarrheal drugs > Stomachic and antidiarrheal drugs
Traditional Chinese Medicine in Japan > Crude drugs > Drugs for external use > Drugs for external use
Crude drugs > Dicot plants: rosids > Rutaceae (rue family)
Drugs listed in the Japanese Pharmacopoeia > Crude drugs

Comment:
Rutaceae (rue family) Phellodendron bark
Major component: Berberine
Therapeutic category: 5100
Product: D06689<JP>
Product (mixture): D08708<JP>

Cross-references:
PubChem: 47208340
